Text mining of the figure suggests these Homo sapiens genes: PTCH1, SUFU, SMO, SMOX, GANAB, PRKAR1A, PRKAR1B, PRKAR2A, PRKAR2B, PRKACA, PRKACB, PRKACG, CSNK1A1, KRT1, CSNK1A1L, GSK3A, GSK3B

Caption: Graphical representation of active and inactive Hedgehog signaling pathway:
Paper: Role of aberrant Sonic hedgehog signaling pathway in cancers and developmental anomalies. Trupti N. Patel, et al. J Biomed Res. 2022 Jan;36(1):1-9. PMC8894283, F1
Pathway figure: Aberrant Sonic hedgehog signaling pathway in cancers and developmental anomalies
